fatty acid β-oxidation III (unsaturated, odd number)

Organisms with evidence: Arabidopsis thaliana, Cucumis sativus
Source: PlantCyc 17.0

Reactions in order:
1. a (3Z)-3-enoyl-CoA <=> a (2E)-2-enoyl-CoA (EC 5.3.3.8; ENOYL-COA-DELTA-ISOM-RXN)
   enzyme: delta-3, delta2-enoyl-CoA isomerase [Cucumis sativus], gene not recorded
   enzyme: δ-3, δ-2-enoyl-CoA isomerase [Cucumis sativus], encoded by MFP-a; evidence: PMID 8051146. Note: At least three forms of multifunctional protein (MFP) have been purified from cucumber peroxisome. MFP I (74 kDa) is a trifunctional enzyme possessing 2-enoyl-CoA hydratase (L-3-hydroxyacyl-CoA hydro-lyase), D-3-hydroxyacyl-CoA epimerase and L-3-hydroxyacyl-CoA dehydrogenase activities. MFP II (76.5 kDa) and MFP III (81 kDa) are tetrafunctional enzymes having delta-3, delta2-enoyl-CoA isomerase, 2-enoyl-CoA hydratase (L-3-hydroxyacyl-CoA hydro-lyase), D-3-hydroxyacyl-CoA epimerase and L-3-hydroxyacyl-CoA dehydrogenase activities. In addition, a cDNA clone was reported to encode a tetrafunctional MFP but differs from MFP II and MFP III. Expressing the cDNA in E. coli and characterization of the purified recombinant protein revealed four activities, delta-3, delta2-enoyl-CoA isomerase, 2-enoyl-CoA hydratase (L-3-hydroxyacyl-CoA hydro-lyase), D-3-hydroxyacyl-CoA epimerase and L-3-hydroxyacyl-CoA dehydrogenase activities. The ratio of the four activities is 1:4000:3:20.
   enzyme: δ-3, δ-2-enoyl-CoA isomerase [Cucumis sativus], gene not recorded (protein MFP III); evidence: PMID 7766696, 8051146. Note: At least three forms of multifunctional protein (MFP) have been purified from cucumber peroxisome. MFP I (74 kDa) is a trifunctional enzyme possessing 2-enoyl-CoA hydratase (L-3-hydroxyacyl-CoA hydro-lyase), D-3-hydroxyacyl-CoA epimerase and L-3-hydroxyacyl-CoA dehydrogenase activities. MFP II (76.5 kDa) and MFP III (81 kDa) are tetrafunctional enzymes having delta-3, delta2-enoyl-CoA isomerase, 2-enoyl-CoA hydratase (L-3-hydroxyacyl-CoA hydro-lyase), D-3-hydroxyacyl-CoA epimerase and L-3-hydroxyacyl-CoA dehydrogenase activities. In addition, a cDNA clone was reported to encode a tetrafunctional MFP but differs from MFP II and MFP III. Expressing the cDNA in E. coli and characterization of the purified recombinant protein revealed four activities, delta-3, delta2-enoyl-CoA isomerase, 2-enoyl-CoA hydratase (L-3-hydroxyacyl-CoA hydro-lyase), D-3-hydroxyacyl-CoA epimerase and L-3-hydroxyacyl-CoA dehydrogenase activities. The ratio of the four activities is 1:4000:3:20.

Genes (1): MFP-a

Identifier: PWY-5137
Pathway class: Fatty Acid Degradation
Linked pathways: a (2E)-2-enoyl-CoA -> fatty acid β-oxidation II (plant peroxisome)
Expected taxonomic range: Fungi; Embryophyta
References: PMID 2013292, 11755682

Summary:
When fatty acids that contain a cis-double bond on odd-numbered carbons are processed by short-chain acyl-CoA oxidase, the first enzyme of the peroxisomal/glyoxisomal β-oxidation pathway of plants (see fatty acid β-oxidation II (plant peroxisome)), they are converted to a (3Z)-3-enoyl-CoA. These compounds must be converted to a (2E)-2-enoyl-CoA before they can be processed further [PMID 11755682]. The conversion is catalyzed by delta-3, delta2-enoyl-CoA isomerase, an activity of the multifunction protein (MFP). Such a monofunctional protein having delta-3, delta2-enoyl-CoA isomerase activity has been isolated from cucumber peroxisomes [PMID 2013292].
